Pathway figure: Anti‐inflammatory and neuroprotective mechanisms of the novel drug LIGc in models of neuroinflammation and cerebral ischemic injury involve its ability to downregulate the expression of the FPR1/NLRP3 signaling pathway in microglia/macrophages
Paper: A Novel Compound Ligusticum Cycloprolactam Alleviates Neuroinflammation After Ischemic Stroke via the FPR1/NLRP3 Signaling Axis. Juan Gao, et al. CNS Neurosci Ther. 2024 Dec;30(12). PMC11628748, F9

Caption: The anti‐inflammatory and neuroprotective mechanisms of the novel drug LIGc in models of neuroinflammation and cerebral ischemic injury involve its ability to downregulate the expression of the FPR1/NLRP3 signaling pathway in microglia/macrophages. This regulation facilitates the transformation of these cells into an anti‐inflammatory phenotype, leading to inhibition of pro‐inflammatory factor release and promotion of anti‐inflammatory factor production
